Comprehensive analysis of death pathway-specific effects on telencephalic cell population dynamics
Extrinsic apoptosis and necroptosis in telencephalic development: a single-cell mass cytometry study. Jiachen Shi, et al. Cell Death Differ. 2025 Oct 21;33(3). PMC13035822, F6

A Model of developmental cell number regulation. Left: Cell numbers are balanced between input processes (proliferation and differentiation into the population) and output mechanisms (cell death and differentiation into other populations). Right: Potential mechanisms regulating developmental cell reduction, including distinct death pathways (apoptosis, necroptosis), lineage transitions, and compensatory responses. B Summary of cell populations with distinct death signatures in the developing telencephalon (Fig. 1, Supplementary Fig. S1, S2). UMAP visualization (top) and cluster identities (bottom) for neuronal (left) and nonneuronal (right) populations. Clusters showing cleaved Caspase-3 positivity are highlighted in orange, while those with Cisplatin uptake are shown in green. Bidirectional arrows indicate populations positive for both markers. C Summary of cell populations affected by death pathway deletion (Figs. 3–5). UMAP visualization (top) and cluster identities (bottom) showing populations regulated by: extrinsic apoptosis (left, purple, unique to DKO), necroptosis (middle, teal/green, RIPK3-dependent), or both pathways (right, blue, sequential changes across genotypes). Arrows indicate increased (↑) or decreased (↓) cluster abundance in knockout conditions

Candidate Homo sapiens genes, from OCR of the figure and alias matching: DCX, RIPK3, C6, PAX6, C5, C2, OLIG2
Candidate Mus musculus genes, from OCR of the figure and alias matching: Dcx, Ripk3, C6, Pax6, C2, Olig2
